Pathway: riboflavin biosynthesis
Organism: Corynebacterium ammoniagenes (Brevibacterium ammoniagenes)

Class: Cofactor biosynthesis

Sub-pathway: 2-hydroxy-3-oxobutyl phosphate from D-ribulose 5-phosphate
Step 1 of 1: Riboflavin biosynthesis protein RibBA, gene ribBA, UniProt O24752, EC 4.1.99.12, 3.5.4.25
  D-ribulose 5-phosphate = (2S)-2-hydroxy-3-oxobutyl phosphate + formate + H(+) [RHEA:18457]
  GTP + 4 H2O = 2,5-diamino-6-hydroxy-4-(5-phosphoribosylamino)-pyrimidine + formate + 2 phosphate + 3 H(+) [RHEA:23704]
  Cofactors: Mg(2+), Mn(2+), Zn(2+)
  Function: Catalyzes the conversion of D-ribulose 5-phosphate to formate and 3,4-dihydroxy-2-butanone 4-phosphate.
  Function: Catalyzes the conversion of GTP to 2,5-diamino-6-ribosylamino-4(3H)-pyrimidinone 5'-phosphate (DARP), formate and pyrophosphate.
  Evidence for the pathway: by sequence model

Sub-pathway: 5-amino-6-(D-ribitylamino)uracil from GTP
Step 1 of 4: Riboflavin biosynthesis protein RibBA, gene ribBA, UniProt O24752, EC 4.1.99.12, 3.5.4.25
  D-ribulose 5-phosphate = (2S)-2-hydroxy-3-oxobutyl phosphate + formate + H(+) [RHEA:18457]
  GTP + 4 H2O = 2,5-diamino-6-hydroxy-4-(5-phosphoribosylamino)-pyrimidine + formate + 2 phosphate + 3 H(+) [RHEA:23704]
  Cofactors: Mg(2+), Mn(2+), Zn(2+)
  Function: Catalyzes the conversion of D-ribulose 5-phosphate to formate and 3,4-dihydroxy-2-butanone 4-phosphate.
  Function: Catalyzes the conversion of GTP to 2,5-diamino-6-ribosylamino-4(3H)-pyrimidinone 5'-phosphate (DARP), formate and pyrophosphate.
  Evidence for the pathway: by sequence model
Step 2 of 4: Riboflavin biosynthesis protein RibD, gene ribD, UniProt O24750, EC 3.5.4.26, 1.1.1.193
  2,5-diamino-6-hydroxy-4-(5-phosphoribosylamino)-pyrimidine + H2O + H(+) = 5-amino-6-(5-phospho-D-ribosylamino)uracil + NH4(+) [RHEA:21868]
  5-amino-6-(5-phospho-D-ribitylamino)uracil + NADP(+) = 5-amino-6-(5-phospho-D-ribosylamino)uracil + NADPH + H(+) [RHEA:17845]
  Cofactors: Zn(2+)
  Function: Converts 2,5-diamino-6-(ribosylamino)-4(3h)-pyrimidinone 5'-phosphate into 5-amino-6-(ribosylamino)-2,4(1h,3h)-pyrimidinedione 5'-phosphate.
Step 3 of 4: Riboflavin biosynthesis protein RibD, gene ribD, UniProt O24750, EC 3.5.4.26, 1.1.1.193
  2,5-diamino-6-hydroxy-4-(5-phosphoribosylamino)-pyrimidine + H2O + H(+) = 5-amino-6-(5-phospho-D-ribosylamino)uracil + NH4(+) [RHEA:21868]
  5-amino-6-(5-phospho-D-ribitylamino)uracil + NADP(+) = 5-amino-6-(5-phospho-D-ribosylamino)uracil + NADPH + H(+) [RHEA:17845]
  Cofactors: Zn(2+)
  Function: Converts 2,5-diamino-6-(ribosylamino)-4(3h)-pyrimidinone 5'-phosphate into 5-amino-6-(ribosylamino)-2,4(1h,3h)-pyrimidinedione 5'-phosphate.

Sub-pathway: riboflavin from 2-hydroxy-3-oxobutyl phosphate and 5-amino-6-(D-ribitylamino)uracil
Step 1 of 2: 6,7-dimethyl-8-ribityllumazine synthase, gene ribH, UniProt O24753, EC 2.5.1.78
  (2S)-2-hydroxy-3-oxobutyl phosphate + 5-amino-6-(D-ribitylamino)uracil = 6,7-dimethyl-8-(1-D-ribityl)lumazine + phosphate + 2 H2O + H(+) [RHEA:26152]
  Function: Catalyzes the formation of 6,7-dimethyl-8-ribityllumazine by condensation of 5-amino-6-(D-ribitylamino)uracil with 3,4-dihydroxy-2-butanone 4-phosphate. This is the penultimate step in the biosynthesis of riboflavin.
  Evidence for the pathway: by sequence model
